EF-Tu/EF-1A
Organism: Homo sapiens
Source: UniProt family, subfamily

Members (4):
- EEF1A1, EEF1A1P5, EEF1A2, TUFM